# Mrgprb1
Organism: Mus musculus
Protein name: Mas-related G protein-coupled receptor member B1

Ligands in cell-cell communication lists:
- Adm (Pro-adrenomedullin): listed by Baccin 2020, LIANA mouse consensus, NicheNet v1; secreted ligand; curators' verdict: not expressed
- Cort (Cortistatin): listed by Baccin 2020, LIANA mouse consensus, NicheNet v1; secreted ligand; curators' verdict: not expressed